Organism: Shigella dysenteriae serotype 1 (strain Sd197)

Sub-pathway: N-acetyl-alpha-D-glucosamine 1-phosphate from alpha-D-glucosamine 6-phosphate (route II)
Step 2 of 2: Bifunctional protein GlmU, gene glmU (SDY_4018), UniProt Q329R9, EC 2.7.7.23, 2.3.1.157
  alpha-D-glucosamine 1-phosphate + acetyl-CoA = N-acetyl-alpha-D-glucosamine 1-phosphate + CoA + H(+) [RHEA:13725]
  N-acetyl-alpha-D-glucosamine 1-phosphate + UTP + H(+) = UDP-N-acetyl-alpha-D-glucosamine + diphosphate [RHEA:13509]
  Cofactors: Mg(2+)
  Location: Cytoplasm
  Function: Catalyzes the last two sequential reactions in the de novo biosynthetic pathway for UDP-N-acetylglucosamine (UDP-GlcNAc). The C-terminal domain catalyzes the transfer of acetyl group from acetyl coenzyme A to glucosamine-1-phosphate (GlcN-1-P) to produce N-acetylglucosamine-1-phosphate (GlcNAc-1-P), which is converted into UDP-GlcNAc by the transfer of uridine 5-monophosphate (from uridine 5-triphosphate), a reaction catalyzed by the N-terminal domain.
  Evidence for the pathway: by sequence model

Sub-pathway: UDP-N-acetyl-alpha-D-glucosamine from N-acetyl-alpha-D-glucosamine 1-phosphate
Step 1 of 1: Bifunctional protein GlmU, gene glmU (SDY_4018), UniProt Q329R9, EC 2.7.7.23, 2.3.1.157
  alpha-D-glucosamine 1-phosphate + acetyl-CoA = N-acetyl-alpha-D-glucosamine 1-phosphate + CoA + H(+) [RHEA:13725]
  N-acetyl-alpha-D-glucosamine 1-phosphate + UTP + H(+) = UDP-N-acetyl-alpha-D-glucosamine + diphosphate [RHEA:13509]
  Cofactors: Mg(2+)
  Location: Cytoplasm
  Function: Catalyzes the last two sequential reactions in the de novo biosynthetic pathway for UDP-N-acetylglucosamine (UDP-GlcNAc). The C-terminal domain catalyzes the transfer of acetyl group from acetyl coenzyme A to glucosamine-1-phosphate (GlcN-1-P) to produce N-acetylglucosamine-1-phosphate (GlcNAc-1-P), which is converted into UDP-GlcNAc by the transfer of uridine 5-monophosphate (from uridine 5-triphosphate), a reaction catalyzed by the N-terminal domain.
  Evidence for the pathway: by sequence model

Pathway: UDP-N-acetyl-alpha-D-glucosamine biosynthesis (nucleotide-sugar biosynthesis) in Shigella dysenteriae serotype 1 (strain Sd197).
